PAM pathway mechanism of action
Application status and research progress of targeted therapy drugs for hormone receptor-positive breast cancer. Han Luo, et al. Front Med (Lausanne). 2025;12(NA). PMC11933059, F2

PAM pathway mechanism of action. GPCR, G protein- coupled receptors; RTKs, receptor tyrosine kinases; ER, estrogen receptor

Automatic matches of the figure's words to Homo sapiens gene names (unchecked): PTEN, CDK4, CDK6
